TFRC (Homo sapiens): relations recorded in Comparative Toxicogenomics Database
Gene-to-gene relations here were derived automatically, often by joining two papers through a shared chemical. They need not mean that one gene acts on the other.

TFRC catalyses a step that precedes the step catalysed by CP [PMID 12572680, 17091493, 17101452, 20655381, 24964743, 34648132]; FXN [PMID 17091493, 17101452, 17101455, 24964743, 34648132]; NQO1 [PMID 17091493, 17101452, 17178108, 24964743, 34648132].
TFRC changes the state of APP [PMID 15993987, 17091493, 17101452, 24964743, 34648132]; CASP3 [PMID 17091493, 17101452, 24964743, 27916511, 31678598, 34648132]; EGLN1 [PMID 16649251, 17091493, 17101452, 24964743, 34648132]; FEN1 [PMID 17091493, 17101452, 20622253, 24964743, 34648132]; FTH1 [PMID 17070541, 17091493, 17101452, 24964743, 34648132]; FTL [PMID 12644586, 17091493, 17101452, 24964743, 34648132]; FTMT [PMID 12644586, 17091493, 17101452, 24964743, 34648132]; FXN [PMID 16911956, 17091493, 17101452, 24964743, 34648132]; HBA1 [PMID 17091493, 17101452, 24964743, 34648132]; HBA2 [PMID 17091493, 17101452, 24964743, 34648132]; HDAC8 [PMID 16681389, 17091493, 17101452, 24964743, 34648132]; IFNG [PMID 15799959, 17091493, 17101452, 24964743, 34648132]; NEIL1 [PMID 17091493, 17101452, 20622253, 24964743, 34648132]; NEIL2 [PMID 17091493, 17101452, 20622253, 24964743, 34648132]; PARP1 [PMID 17091493, 17101452, 24964743, 31678598, 34648132]; POLB [PMID 17091493, 17101452, 20622253, 24964743, 34648132]; PTK2 [PMID 12523938]; SLC40A1 [PMID 17091493, 17101452, 20655381, 24964743, 34648132]; TF [PMID 2039817, 8782865, 11193083, 15214510, 16564538, 16631400 and 11 more].
TFRC has its expression controlled by CSF2; EPO [PMID 21915944]; ESR2 [PMID 20884965]; FTL [PMID 16039939]; IL4; KCNQ1OT1 [PMID 34648132]; KITLG [PMID 21915944]; METTL14 [PMID 34648132]; MIR7-1 [PMID 34648132]; NOG [PMID 27188386]; PPARA [PMID 19710929]; TP53 [PMID 15016801, 37088170].
TFRC has its state changed by TF [PMID 18225897].
TFRC is affected by 1,10-phenanthroline [PMID 19502547]; 17alpha-ethynylestradiol [PMID 16002536]; 17beta-estradiol [PMID 18556351, 23019147, 31614463]; 2,2',4,4'-Tetrabromodiphenyl ether [PMID 19095052]; 2,3,7,8-tetrachlorodibenzodioxine [PMID 18061397, 19770486, 25975270, 26290441, 28213091]; 2-methylcholine [PMID 21179406]; 5-fluorouracil; Arsenic [PMID 32525701]; Arsenic Trioxide [PMID 16174796, 25419056, 30093655]; Bisphenol B [PMID 34186270]; Delta(9)-tetrahydrocannabinol [PMID 18454173, 32272438]; FREE Fe [PMID 12393473, 16988136, 33285147]; Iron [PMID 12393473, 16988136, 33285147]; LY294002 [PMID 21915944]; N(alpha)-methyl-L-tryptophan [PMID 31054353]; N-methyl-4-phenylpyridinium [PMID 12523938]; Nicotine [PMID 16949557, 28065790]; Octicizer [PMID 35503735]; Resveratrol [PMID 24526417, 25667456]; S-(1,2-dichlorovinyl)-L-cysteine [PMID 33725128]; Yessotoxin [PMID 25576684, 30679557]; acetaldehyde [PMID 35595033]; acrolein [PMID 32699268]; afimoxifene [PMID 21233418]; alcohol [PMID 24025710].
TFRC is affected by all-trans-retinoic acid [PMID 7909661, 16054129, 16604517, 22154532, 30093655, 33167477]; all-trans-retinol [PMID 16960172]; alpha-pinene [PMID 32699268]; aluminium hydroxide [PMID 18390722]; amitrole [PMID 24964743]; asbestos [PMID 22398240]; astragaloside IV [PMID 33285147]; atorvastatin [PMID 16387846]; atrazine [PMID 22378314]; benzene-1,2,4-triol [PMID 21414390]; benzo[a]pyrene [PMID 18061397, 32417428]; benzo[a]pyrene diol epoxide I [PMID 20018196]; bisphenol A [PMID 30903817]; bisphenol F [PMID 34186270]; bucladesine [PMID 2989362]; butanal [PMID 26079696]; cadmium dichloride [PMID 26525392]; caffeine [PMID 35688186]; catechol [PMID 12749906]; chloropicrin [PMID 26352163]; cisplatin [PMID 27392435, 27594783, 33969609]; cobalt dichloride [PMID 17553155, 19320972, 21139344]; cobalt(2+) sulfate [PMID 19502547]; cocaine [PMID 15009677, 16710320]; copper(II) sulfate [PMID 19549813, 21595052].
TFRC is affected by cordycepin [PMID 12398919]; coumarin [PMID 35688186]; coumestrol [PMID 19167446]; crocidolite asbestos [PMID 25351596]; curcumin [PMID 17198877, 24634837]; cyclosporin A [PMID 20106945, 21632981, 22147139, 25562108, 27989131]; cyproterone acetate [PMID 16002536]; deferiprone [PMID 33285147]; deoxynivalenol [PMID 37419272]; desferrioxamine B [PMID 11054110, 12807743, 15993339, 16039939, 16568477, 16760464 and 5 more]; dexamethasone [PMID 7909661]; diiodine [PMID 16772442]; dioxygen [PMID 17442736, 19502547, 33969609]; dorsomorphin [PMID 25633564, 27188386]; doxorubicin [PMID 16770644, 19915844, 24089420, 29803840, 34648132, 35667395]; erastin [PMID 31323261, 32937103]; estrogen [PMID 21233418]; ethanol [PMID 15963989, 19167417, 24569067, 34590183, 35595033]; etoposide [PMID 33969609]; ferric ammonium citrate [PMID 11054110, 16760464, 18073202, 25633564]; ferric pyrophosphate [PMID 16772442]; fluvastatin [PMID 24964743]; fulvestrant [PMID 12154049]; gallium atom; genistein [PMID 20884965].
TFRC is affected by ginkgetin [PMID 25968939]; ginkgolide B [PMID 32976958]; glycerol [PMID 28065790]; glycidyl methacrylate [PMID 36641056]; hemin [PMID 16568477, 16760464, 21414390, 25576684]; heparin [PMID 25633564]; heroin [PMID 16710320]; hexadecanoic acid [PMID 32976958]; hydrogen peroxide [PMID 12393473, 20044591]; hydroquinone [PMID 12749906, 21414390]; indometacin [PMID 16984733]; irinotecan [PMID 18927307]; iron dichloride [PMID 35984750]; iron molecular entity [PMID 9504407, 28483490]; iron(2+) sulfate (anhydrous) [PMID 10966897, 16039939]; iron(III) citrate [PMID 17364964, 29959986]; isoprenaline [PMID 2989362]; isotretinoin [PMID 20436886]; ivermectin [PMID 32959892]; kenpaullone [PMID 25633564]; lipopolysaccharide [PMID 18390722]; lysophosphatidic acid [PMID 21915944]; malathion [PMID 32069766]; menadione [PMID 20044591]; methapyrilene [PMID 28935588, 30467583].
TFRC is affected by methylarsonous acid [PMID 23487506]; mevalonic acid [PMID 24964743]; motexafin gadolinium [PMID 16357179]; nickel dichloride [PMID 16039939, 24577088]; nitric oxide [PMID 24964743]; oleic acid [PMID 32976958]; oxidonitrogen(1+) [PMID 12393473]; ozone [PMID 32699268]; paracetamol [PMID 25704631]; paraquat [PMID 37507096]; perfluorooctanoic acid [PMID 27614199, 36326898]; phenol [PMID 21414390]; phenylmercury acetate [PMID 26272509, 27188386]; phorbol 13-acetate 12-myristate [PMID 12749906, 30218697]; pirinixic acid [PMID 19710929]; polymyxin B2 [PMID 37088170]; propane-1,2-diol [PMID 28065790]; prostaglandin E2 [PMID 2989362]; protein kinase inhibitor [PMID 28003376]; quercetin [PMID 17364964, 19207037, 21915944]; raloxifene hydrochloride [PMID 12154049]; ribonucleotide; rofecoxib [PMID 17070997]; sarin [PMID 19522546]; sepiapterin [PMID 24964743].
TFRC is affected by silibinin [PMID 35595033]; silicon dioxide [PMID 25351596]; simvastatin [PMID 16387846]; sodium arsenite [PMID 12377979, 19000923, 29301061]; sunitinib [PMID 31533062]; tert-butyl hydroperoxide [PMID 15336504, 15963989]; testosterone [PMID 16002536]; toosendanin [PMID 36801351]; torcetrapib [PMID 23228038]; torkinib [PMID 30679557]; trabectedin [PMID 36396105]; tunicamycin [PMID 22378314]; urethane [PMID 28818685]; valproic acid [PMID 20546886, 23179753, 23527032, 27188386]; volatile organic compound [PMID 32699268]; zinc acetate [PMID 16357179]; zoledronic acid [PMID 20977926].
TFRC is in a complex with TF [PMID 14980223].